References for The Monoacylglycerol Anion Carrier (MAG-AC) Family (TC 2.B.40)

Bahmanjah, S., N. Zhang, and J.T. Davis. (2012). Monoacylglycerols as transmembrane Cl- anion transporters. Chem Commun (Camb) 48: 4432-4434.
Gale, P.A., J.T. Davis, and R. Quesada. (2017). Anion transport and supramolecular medicinal chemistry. Chem Soc Rev 46: 2497-2519.